MNXR118674: reaction in the MetaNetX namespace

Reaction: a reduced two electron carrier + (3Z)-4-hydroxy-2-oxohexenoate = (S)-4-hydroxy-2-oxohexanoate + Acceptor
Not balanced or not checked.
EC numbers: 1.1.99

The same reaction in each source database:
- MetaCyc RXN-14412: (S)-4-hydroxy-2-oxohexanoate + an oxidized electron carrier <=> (3Z)-4-hydroxy-2-oxohexenoate + a reduced two electron carrier
- ModelSEED rxn48342: 4-Hydroxy-2-oxohexanoate + Acceptor = 2-oxo-4-hydroxyhexanoate + Donor-H2
